This graph demonstrates the possible mechanism of kansui-liquorice enhances the efficacy of GBD
Kansui-liquorice enhances the “water-expelling” effect of Gansui Banxia decoction in rats with malignant ascites by targeting the NPs/NPRs/cGMP/PKGⅡ pathway and T cell immunity. Min Huo, et al. Front Pharmacol. 2025;16(NA). PMC12067993, F0

This graph demonstrates the possible mechanism of kansui-liquorice enhances the efficacy of GBD. kansui-liquorice in GBD could: (1) enhance the activation of the NPs signalling pathway, which plays a direct water-expelling (diuretic) effect; (2) increase the proportion of CD8CD28 T cells in the PB and TME, and decrease the proportion of immune-suppressing cells in the PB (Treg cells) and TME (CD8 Treg cells), and promote the development of T cells to enhance the cellular immune, which exerts an indirect water-expelling effect. Created with BioRender.com

Candidate Homo sapiens genes, from OCR of the figure and alias matching: NPPA, NPPB, NT5C2, CD8A, CD8B, CD4, TRE-TTC3-1, TREH, CD28
